Rab8a (MGI:MGI:96960)
Organism: Mus musculus
Type: Gene Ontology causal activity model

Annotated activities:
- Rab8a has protein binding; input Rph3al [physical interaction: PMID 12578829]
- Rab8a has protein binding; input Rims2 [physical interaction: PMID 12578829]
Other statements:
- Rab8a (located in centrosome) [sequence orthology: PMID 24421332]
- Rab8a (located in ciliary basal body (part of inner medullary collecting duct)) [direct assay: PMID 19625297]
- Rab8a (located in ciliary base (part of fibroblast)) [direct assay: PMID 24947469]
- Rab8a (located in cilium) [sequence orthology: PMID 24421332]
- Rab8a (located in non-motile cilium (part of inner medullary collecting duct)) [direct assay: PMID 19625297]
- Rab8a (located in non-motile cilium (part of photoreceptor cell)) [direct assay: PMID 20592197]
- Rab8a (located in recycling endosome) [direct assay: PMID 19061864]
- Rab8a (located in trans-Golgi network transport vesicle (part of fibroblast)) [direct assay: PMID 17765678]